Automatic matches of the figure's words to Homo sapiens gene names (unchecked): BAX, FADD, CASP9, CASP8, CASP3

Caption: The function of Hsp70 in suppressing apoptosis after ischemic stroke. Hsp70 protect cytochrome c (Cyt C) release from mitochondria. Apoptosome formation is interrupted by Hsp70 binding to Cyt C and procaspase-9 (Casp 9). Hsp70 also prevents release of AIF and Samc/DIABLO from mitochondria. Hsp70 can also prevent the death receptor signaling pathway. Arrows indicated increased activity or amount, and the barred ends indicates steps that are interrupted or reduced when Hsp70 is induced.
Paper: The 70-kDa heat shock protein (Hsp70) as a therapeutic target for stroke. Jong Youl Kim, et al. Expert Opin Ther Targets. 2018 Mar;22(3):191-199. PMC6059371, Figure 1
Pathway figure: Function of Hsp70 in suppressing apoptosis after ischemic stroke
